SLC25A4: innate immunity interactions
Curated in InnateDB. Organism: Homo sapiens.

- SLC25A4 interacts with CDK2 (physical association). coimmunoprecipitation, embryonic stem cell line, PMID 21319273; affinity chromatography technology, PMID 21319273